Imam2013 - Metabolic network in Rhodobacter sphaeroides (iRsp1140) (BioModels MODEL1304240000): Phenylalanine, tyrosine and tryptophan biosynthesis
Organism: Cereibacter sphaeroides
22 reactions and 23 genes.

1. metal-dependent amidase/aminoacylase/carboxypeptidase
   Hippurate + H2O <-> Benzoate + Glycine  (cytosol)
   Genes: RSP_2910

2. 3-deoxy-D-arabinoheptulosonate-7-phosphate synthase
   Phosphoenolpyruvate + D-Erythrose4-phosphate + H2O -> 2-Dehydro-3-deoxy-D-arabino-heptonate7-phosphate + Orthophosphate  (cytosol)
   Genes: RSP_2921

3. 3-dehydroquinate synthase
   2-Dehydro-3-deoxy-D-arabino-heptonate7-phosphate -> 3-Dehydroquinate + Orthophosphate  (cytosol)
   Genes: RSP_2818

4. 3-dehydroquinate dehydratase
   3-Dehydroquinate <-> 3-Dehydroshikimate + H2O  (cytosol)
   Genes: RSP_3376

5. shikimate 5-dehydrogenase
   Shikimate + NADP <-> 3-Dehydroshikimate + NADPH + H  (cytosol)
   Genes: RSP_1234

6. shikimate kinase
   ATP + Shikimate <-> ADP + Shikimate3-phosphate + H  (cytosol)
   Genes: RSP_2817

7. 3-phosphoshikimate 1-carboxyvinyltransferase
   Phosphoenolpyruvate + Shikimate3-phosphate <-> Orthophosphate + 5-O-(1-Carboxyvinyl)-3-phosphoshikimate  (cytosol)
   Genes: RSP_3592

8. chorismate synthase
   5-O-(1-Carboxyvinyl)-3-phosphoshikimate -> Chorismate + Orthophosphate  (cytosol)
   Genes: RSP_1389

9. chorismate mutase
   Chorismate <-> Prephenate  (cytosol)
   Genes: RSP_0662 or RSP_1049

10. cyclohexadienyl dehydrogenase
   Prephenate + NAD -> 3-(4-Hydroxyphenyl)pyruvate + CO2 + NADH  (cytosol)
   Genes: RSP_6215

11. prephenate dehydratase
   Prephenate + H -> Phenylpyruvate + H2O + CO2  (cytosol)
   Genes: RSP_0706

12. aromatic amino acid aminotransferase
   Oxaloacetate + L-Arogenate <-> L-Aspartate + Prephenate  (cytosol)
   Genes: RSP_0886

13. anthranilate synthase component I
   Chorismate + L-Glutamine -> Anthranilate + Pyruvate + L-Glutamate + H  (cytosol)
   Genes: (RSP_2004 and RSP_2002) or (RSP_2004 and RSP_0244)

14. anthranilate phosphoribosyltransferase
   N-(5-Phospho-D-ribosyl)anthranilate + Diphosphate <-> Anthranilate + 5-Phospho-alpha-D-ribose1-diphosphate  (cytosol)
   Genes: RSP_2001

15. N-(5-phosphoribosyl)anthranilate isomerase
   N-(5-Phospho-D-ribosyl)anthranilate <-> 1-(2-Carboxyphenylamino)-1-deoxy-D-ribulose5-phosphate  (cytosol)
   Genes: RSP_3587

16. indole-3-glycerol-phosphate synthase
   1-(2-Carboxyphenylamino)-1-deoxy-D-ribulose5-phosphate + H -> Indoleglycerolphosphate + CO2 + H2O  (cytosol)
   Genes: RSP_6214

17. tryptophan synthase
   L-Serine + Indoleglycerolphosphate <-> L-Tryptophan + H2O + D-Glyceraldehyde3-phosphate  (cytosol)
   Genes: (RSP_0831 and RSP_1513) or (RSP_0831 and RSP_3585)

18. tryptophan synthase
   Indoleglycerolphosphate <-> Indole + D-Glyceraldehyde3-phosphate  (cytosol)
   Genes: (RSP_0831 and RSP_1513) or (RSP_0831 and RSP_3585)

19. tryptophan synthase
   L-Serine + Indole -> L-Tryptophan + H2O  (cytosol)
   Genes: (RSP_0831 and RSP_1513) or (RSP_0831 and RSP_3585)

20. prephenate dehydratase
   L-Arogenate + H -> L-Phenylalanine + H2O + CO2  (cytosol)
   Genes: RSP_0706

21. cyclohexadienyl dehydrogenase
   L-Arogenate + NAD -> L-Tyrosine + CO2 + NADH  (cytosol)
   Genes: RSP_6215

22. L-tyrosine ammonia-lyase
   L-Tyrosine -> 4-Coumarate + NH3  (cytosol)
   Genes: RSP_3574

Genes: RSP_3574, RSP_6215, RSP_0662, RSP_1049, RSP_2910, RSP_2921, RSP_2818, RSP_3376, RSP_1234, RSP_2817, RSP_3592, RSP_1389, RSP_2004, RSP_2002, RSP_0244, RSP_2001, RSP_3587, RSP_6214, RSP_0831, RSP_1513, RSP_3585, RSP_0706, RSP_0886